Dieldrin
Sparus aurata, Comparative Toxicogenomics Database, MeSH D004026

Dieldrin results in increased activity of protein:
- CAT, SOD1 (PMID 9568359)

Dieldrin results in increased oxidation of protein:
- SOD1, SOD2 (PMID 8548864)
